SBML model, repository ICB-DCM/solverstudy: obeyesekere1

Organism: Homo sapiens

Compartments: cell (size 1) GO:0005623

Species
- D: symbol D_1; initial 0.1; UniProt P24385 CCND1
- E2F: symbol E2F_1; initial 0; UniProt Q01094 E2F1
- E: symbol E_1; initial 0.6; UniProt P24864 CCNE1
- RP: symbol RP_1; initial 0; UniProt P06400 RB1
- RS: symbol RS_1; initial 1; UniProt Q01094 E2F1; UniProt P06400 RB1
- R: symbol R_1; initial 0.5; UniProt P06400 RB1
- X: symbol X_1; initial 0.7

Reactions
1. cycD/CDK4 synthesis: (nothing) => D
   rate = aD_1 * k_1 * GF_1 / (1 + k_1 * GF_1)
   GO:0006412
2. pRB/E2F complex deassociation via cycE/CDK2: RS => (nothing)
   modifiers: RS, E (raises the rate)
   rate = pE_1 * RS_1 * E_1 / (qE_1 + RS_1 + E_1)
   GO:0043624
3. cycE/CDK2 degradation: E => (nothing)
   modifiers: E, X (raises the rate)
   rate = dE_1 * X_1 * E_1
   GO:0008054
4. cycle break: X => (nothing)
   modifier: X
   rate = dX_1 * X_1
   GO:0051726
5. cycle progression: (nothing) => X
   modifiers: E (raises the rate), E2F (raises the rate), X
   rate = aX_1 * E_1 + f_1 * E2F_1 + g_1 * X_1^2 * E_1
   GO:0051726
6. cycD/CDK4 degradation: D => (nothing)
   modifiers: D, E (raises the rate)
   rate = dD_1 * E_1 * D_1
   GO:0008054
7. cycE/CDK2 synthesis: (nothing) => E
   modifier: E2F (raises the rate)
   rate = aE_1 * (1 + af_1 * E2F_1)
   GO:0006412
8. pRB/E2F complex association: R => RS
   modifiers: RS, R, E2F (raises the rate)
   rate = pS_1 * E2F_1 * R_1
   GO:0006461
9. pRB/E2F complex deassociation via cycD/CDK4: RS => (nothing)
   modifiers: RS, D (raises the rate)
   rate = pD_1 * RS_1 * D_1 / (qD_1 + RS_1 + D_1)
   GO:0043624
10. pRB-p dephosphorilation: (nothing) => R
   modifiers: RP (raises the rate), X (raises the rate)
   rate = pX_1 * RP_1 * X_1 / (qX_1 + RP_1 + X_1)
   GO:0016311

Rules and equations
- RP_1 = RT_1 - RS_1 - R_1
- E2F_1 = theta_1 - RS_1
- unpho_RB = R_1 + RS_1

Parameters
GF_1 (GF) = 6.3; RT_1 (RT) = 2.5; aD_1 (aD) = 0.4; aE_1 (aE) = 0.16; aX_1 (aX) = 0.08; af_1 (af) = 0.9; dD_1 (dD) = 0.4; dE_1 (dE) = 0.2; dX_1 (dX) = 1.04; f_1 (f) = 0.2; g_1 (g) = 0.528; k_1 (k) = 0.05
pD_1 (pD) = 0.48; pE_1 (pE) = 0.096; pS_1 (pS) = 0.6; pX_1 (pX) = 0.48; qD_1 (qD) = 0.6; qE_1 (qE) = 0.6; qX_1 (qX) = 0.8; theta_1 (theta) = 1.5